IKZF2: innate immunity interactions
Curated in InnateDB. Organism: Homo sapiens.

AQP1 interacts with IKZF2 (physical association). two hybrid, PMID 25416956